Ankrah2021 - Genome scale metabolic model of Drosophila gut microbe Acetobacter tropicalis (BioModels MODEL2002040004): Proline metabolism
Organism: Acetobacter tropicalis
4 reactions and 3 genes.

1. PUTA3, EC 1.2.1.88
   L-Glutamate 5-semialdehyde + H2O + NAD+ → L-Glutamate + 2 H+ + NADH  (cytoplasm)
   Genes: AtDm6_2480

2. Aminopeptidase (pro-gly), EC 3.4.11.2
   H2O + L-Prolinylglycine → Glycine + L-Proline  (cytoplasm)
   Genes: AtDm6_2461 or AtDm6_2198

3. Proline dehydrogenase (q8), EC 1.5.5.2
   L-Proline + Ubiquinone-8 → 1-Pyrroline-5-carboxylate + H+ + Ubiquinol-8  (cytoplasm)
   Genes: AtDm6_2480

4. 1-pyrroline-5-carboxylate dehydrogenase, EC 1.2.1.88
   1-Pyrroline-5-carboxylate + 2 H2O + NAD+ → L-Glutamate + H+ + NADH  (cytoplasm)
   Genes: AtDm6_2480

Genes: AtDm6_2480, AtDm6_2461, AtDm6_2198